Possible Homo sapiens genes, matched automatically to the figure's text: SOCS5, IL6, STAT3

Caption: Figure 1. Hypothetical overview of cellular communications originating from cancer cells. Cell communication is mediated by direct contact between neighboring cells or by secreted factors. Growth factors produced by cancer cells are well known to enhance cell survival and abnormal proliferation. These soluble factors modify the microenvironment to favor tumor escape, for instance by the activation of endothelial cells and through the upregulation of angiogenic activities. Besides these secreted factors, it appears that microvesicles that contain miRNAs are also produced by cancer cells, to modify the microenvironment and probably to allow tumor progression. Recent studies have demonstrated the importance of the STAT3-NFκB pathway in the establishment of autocrine survival loop mediated by secreted factors. It will be important to determine if these secreted miRNAs are also involved in the constitutive activation of oncogenic pathways.
Paper: Circulating miRNAs as new activators of the JAK-STAT3 pathway. David Lam, et al. JAKSTAT. 2013 Jan 1;2(1):e22996. PMC3670266, F1
Pathway figure: Circulating miRNAs as new activators of the JAK-STAT3 pathway
